Reaction: succinate (MNXM25) + a menaquinone (MNXM732747) = a menaquinol (MNXM736185) + fumarate (MNXM737340)
Not balanced or not checked.
Compounds:
- succinate (MNXM25; chebi:30031), C4H4O4, charge -2, SMILES O=C([O-])CCC(=O)[O-]
- a menaquinone (MNXM732747; metacycM:Menaquinones), C16H15O2*, charge 0, SMILES [*]C/C(C)=C/CC1=C(C)C(=O)C2=CC=CC=C2C1=O
- a menaquinol (MNXM736185; metacycM:Menaquinols), C16H17O2*, charge 0, SMILES [*]C/C(C)=C/CC1=C(C)C(O)=C2C=CC=CC2=C1O
- fumarate (MNXM737340; chebi:29806), C4H2O4, charge -2, SMILES O=C([O-])/C=C/C(=O)[O-]

The same reaction in each source database:
- MetaCyc: a menaquinol + fumarate <=> a menaquinone + succinate
- ModelSEED: Fumarate + Menaquinols = Succinate + Menaquinones

Names: FRD; R601-RXN.c; fumarate reductase (menaquinone); menaquinol-fumarate oxidoreductase; succinate dehydrogenase (menaquinone); succinate:menaquinone oxidoreductase; R601-RXN.p; succinate dehydrogenase
EC numbers: 1.3.5.1 (succinate dehydrogenase); 1.3.5.4 (Transferred entry: 1.3.5.1)
Source identifiers: MetaCyc R601-RXN, ModelSEED rxn20745, ModelSEED rxn20754
MetaNetX MNXR143783
